Organism: Saccharomyces cerevisiae S288C
Source: CYC2008 curated catalogue

Subunits:
PEX13
PEX14
PEX17

Method: Affinity Capture-Western
References: PMID 12667447

Complex: peroxin docking complex